Organism: Arabidopsis thaliana
Source: PlantGSEA

Genes (89):
- AOC1 (allene oxide cyclase 1)
- ASN1 (glutamine-dependent asparagine synthase 1)
- AT1G02660 (alpha/beta-Hydrolases superfamily protein)
- AT1G07135 (glycine-rich protein)
- AT1G22690 (Gibberellin-regulated family protein)
- AT1G26380 (FAD-binding Berberine family protein)
- AT1G32970 (Subtilisin-like serine endopeptidase family protein)
- AT1G52140 (Avr9/Cf-9 rapidly elicited protein)
- AT1G61890 (MATE efflux family protein)
- AT1G69890 (actin cross-linking protein (DUF569))
- AT1G78830 (Curculin-like (mannose-binding) lectin family protein)
- AT2G05540 (Glycine-rich protein family)
- AT2G22880 (VQ motif-containing protein)
- AT2G25510 (uncharacterized protein)
- AT2G30020 (Protein phosphatase 2C family protein)
- AT2G41640 (Glycosyltransferase family 61 protein)
- AT3G04640 (glycine-rich protein)
- AT3G16530 (Legume lectin family protein)
- AT3G46080 (C2H2-type zinc finger family protein)
- AT3G55430 (O-Glycosyl hydrolases family 17 protein)
- AT4G15610 (Uncharacterized protein family (UPF0497))
- AT4G25980 (peroxidase superfamily protein)
- AT4G31140 (O-Glycosyl hydrolases family 17 protein)
- AT4G31570 (nucleoporin)
- AT4G34150 (Calcium-dependent lipid-binding (CaLB domain) family protein)
- AT5G03545 (expressed in response to phosphate starvation protein)
- AT5G20790 (uncharacterized protein)
- AT5G35735 (Auxin-responsive family protein)
- AT5G39160 (RmlC-like cupins superfamily protein)
- AT5G42530 (uncharacterized protein)
- AT5G62360 (Plant invertase/pectin methylesterase inhibitor superfamily protein)
- AT5G64120 (Peroxidase superfamily protein)
- ATAF2 (NAC (No Apical Meristem) domain transcriptional regulator superfamily protein)
- BCAT-2 (branched-chain amino acid transaminase 2)
- CAT3 (catalase 3)
- ChiC (Glycosyl hydrolase family protein with chitinase insertion domain-containing protein)
- CML38 (calmodulin-like 38)
- CNI1 (carbon/nitrogen insensitive 1)
- CYP83B1 (cytochrome P450, family 83, subfamily B, polypeptide 1)
- CYP94B3 (cytochrome P450, family 94, subfamily B, polypeptide 3)
- DDF1 (Integrase-type DNA-binding superfamily protein)
- DIC2 (dicarboxylate carrier 2)
- DIN10 (Raffinose synthase family protein)
- EDA39 (calmodulin-binding family protein)
- ERD1 (Clp ATPase)
- ERD7 (Senescence/dehydration-associated protein-like protein)
- EXL2 (EXORDIUM like 2)
- FER1 (ferretin 1)
- FER3 (ferritin 3)
- FSD1 (Fe superoxide dismutase 1)
- GAMMA-VPE (gamma vacuolar processing enzyme)
- GASA1 (GAST1 protein homolog 1)
- GER2 (NAD(P)-binding Rossmann-fold superfamily protein)
- GILP (GSH-induced LITAF domain protein)
- GRP3S (glycine-rich protein 3 short isoform)
- GSTF6 (glutathione S-transferase 6)
- GSTF7 (glutathione S-transferase 7)
- HIR2 (SPFH/Band 7/PHB domain-containing membrane-associated protein family)
- IPS1 (induced by phosphate starvation1)
- LOX4 (PLAT/LH2 domain-containing lipoxygenase family protein)
- MGDC (monogalactosyldiacylglycerol synthase type C)
- NPR3 (NPR1-like protein 3)
- NUDT4 (nudix hydrolase homolog 4)
- PAP17 (purple acid phosphatase 17)
- PEPC1 (Pyridoxal phosphate phosphatase-related protein)
- PGIP1 (polygalacturonase inhibiting protein 1)
- PHI-1 (Phosphate-responsive 1 family protein)
- PLA2A (phospholipase A 2A)
- PLP8 (PATATIN-like protein 8)
- PR4 (pathogenesis-related 4)
- PRXCB (peroxidase CB)
- PS2
- PUB23 (plant U-box 23)
- RAB18
- RRTF1 (redox responsive transcription factor 1)
- RSH2
- S6K2 (serine/threonine protein kinase 2)
- SEN1 (Rhodanese/Cell cycle control phosphatase superfamily protein)
- SRG3 (senescence-related gene 3)
- STR16 (sulfurtransferase protein 16)
- TCH3 (Calcium-binding EF hand family protein)
- TCH4 (Xyloglucan endotransglucosylase/hydrolase family protein)
- WRKY33 (WRKY DNA-binding protein 33)
- WRKY40 (WRKY DNA-binding protein 40)
- WRKY53 (WRKY family transcription factor)
- XTH15 (xyloglucan endotransglucosylase/hydrolase 15)
- XTH18 (xyloglucan endotransglucosylase/hydrolase 18)
- XTH24 (xyloglucan endotransglucosylase/hydrolase 24)
- ZAT7 (C2H2 and C2HC zinc fingers superfamily protein)

Gene set: ABERCROMBIE_GO_ARSENIC-TREATED_DN
Gene ontology based on molecular function for selected repressed genes of arsenic-treated Arabidopsis thaliana Columbia (Table2 PubmedID:18684332)
Collection: Literature
